# The Peptide Pore-forming Anion Channel (PPAC) Family (TC 1.D.131)

Transporter Classification Database family. Class 1: Channels/Pores; subclass 1.D: Non-Ribosomally Synthesized Channels.

The Peptide Pore-forming Anion Channel (PPAC) Family Ren et al. 2018 described a family of pore-forming anion-transporting peptides possessing a single-amino-acid-derived peptidic backbone that is the shortest among natural and synthetic pore-forming peptides. These monopeptides with built-in H-bonding capacity self-assemble into an H-bonded 1D columnar structure, presenting three types of exteriorly arranged hydrophobic side chains that closely mimic the overall topology of an α-helix. Dynamic interactions among these side chains and membrane lipids proceed in a way likely similar to how α-helix bundle is formed. This subsequently enables oligomerization of these rod-like structures to form ring-shaped ensembles of varying sizes with a pore size smaller than 1.0 nm in diameter but sufficiently large for transporting anions across the membrane. The intrinsic high modularity in the backbone further allows rapid tuning in side chains for combinatorial optimization of the channel's ion-transport activity, culminating in the discovery of an exceptionally active anion-transporting monopeptide 6L10 with an EC50 of 0.10 μM for nitrate anions (Ren et al. 2018).